Organism: Mus musculus

Ligands in cell-cell communication lists:
[this receptor] (Cytokine receptor-like factor 2): listed by LIANA mouse consensus
[this receptor] (Thymic stromal lymphopoietin): listed by LIANA mouse consensus

Receptor: Crlf2+Il7r+Tslp